Pathway figure: Scheme: Putative mechanism(s) of signal transduction of cardiac A2A-adenosine receptors (A2a-ARs)
Paper: Role of Cardiac A2A Receptors Under Normal and Pathophysiological Conditions. P. Boknik, et al. Front Pharmacol. 2020;11:627838. PMC7871008, F1

Caption: Scheme: Putative mechanism(s) of signal transduction of cardiac A2A-adenosine receptors (A2a-ARs). A2a-ARs via stimulatory G-proteins (Gs) can activate adenylyl cyclase (AC) which would enhance the 3′-5′cyclic adenosine-phosphate (cAMP)-levels in compartments of the cardiomyocyte and activate cAMP-dependent protein kinases (PKA) which would increase the phosphorylation state and thereby the activity of various regulatory proteins in the cell. Moreover, phosphorylation state and thus the activity of ERK1/2, JNK, p38 and CREB could be enhanced by pathways via arrestins. PKA-stimulated phosphorylation might also increase the current through the L-type Ca2+ channel (LTCC) and/or release of Ca2+ from the sarcoplasmic reticulum (SR) via the cardiac ryanodine receptor (RYR2); both processes would increase force of contraction by increasing the Ca2+ acting on myofilaments. In diastole, Ca2+ is pumped via the SR-Ca2+ ATPase (SERCA) from the cytosol into the SR. Activity of SERCA is increased by phosphorylation of phospholamban (PLB). The latter effect might also follow from inhibition of PP2A (a serine/threonine phosphatase: PP) activity by MAP kinases and subsequent increased phosphorylation state and thus activation of I-1 (a specific inhibitory protein of PP1) which will lead to decreased activity of PP1. Reduced activity of PP2A (and/or PP1) can increase phosphorylation of additional proteins and might thus increase the Ca2+ -sensitivity of myofilaments by dephosphorylation of the myosin light chains in the myofilaments which would increase force of contraction. Thus, A2A-ARs might increase the Ca2+ -sensitivity of myofilaments. In addition, cardiac A2A-ARs might act via the non-canonical pathway of β-arrestin, via α-actinin, via the Arf nucleotide site opener/cytohesin-2, ubiquitin-specific processing protease, translin-associated protein-X and neuronal calcium-binding protein 2.
